A drug

[Properties]
* Formula: C16H10ClNO3
* Exact mass: 299.0349
* Mol weight: 299.7085

[Efficacy]
* CFTR modulator

This drug is Cavosonstat (USAN/INN).
KEGG drug D10916

[Comment]
* Treatment of cystic fibrosis

[Cross-references]
* CAS: 1371587-51-7
* PubChem: 342581773
